Automatic matches of the figure's words to Homo sapiens gene names (unchecked): SMPD2, PPFIA1, SPTLC1, SPTLC2, CERS1

Caption: Upper part, the Sphingolipid pathway in budding yeast Saccharomyces cerevisiae. Enzymes enclosed in yellow boxes have been shown to be involved in sporulation, pheromone response, or in cell cycle regulation. Lag1 and Lac1 are involved in α-factor response and shmoo formation according to the new study by Villasmil et al. Enzymes in blue are part of the de-novo pathway. The enzymes in red are part of the catabolic pathways. Lower part, schematic model representing sphingolipids and their influence on the cell cycle. Sphingoid bases; phytoceramides and C18:1 phytoceramide and their targets in the cell cycle.
Paper: New role for ceramide in the pheromone response. Nabil Matmati, et al. Cell Cycle. 2016;15(5):617-618. PMC4845927, F1
Pathway figure: Upper part, the Sphingolipid pathway in budding yeast Saccharomyces cerevisiae
